Pathway figure: Combination Treatment with Progesterone and Vitamin D Hormone May Be More Effective than Monotherapy for Nervous System Injury and Disease
Paper: Combination Treatment with Progesterone and Vitamin D Hormone May Be More Effective than Monotherapy for Nervous System Injury and Disease. Milos Cekic, et al. Front Neuroendocrinol. ;30(2):158-172. PMC3025702, F2
Possible Homo sapiens genes, matched automatically to the figure's text: NGF, BDNF, BAD

Caption: Both PROG and VDH are pleiotropic and affect multiple pathways, which may account for their therapeutic effectiveness. Here we show a few of the major pathways involved in injury and discussed in this paper, with the general scheme of blue as beneficial or protective and red as detrimental. 1. Inflammatory pathways consisting of immune cell recruitment and infiltration (macrophages; MΦ), microglial activation and inflammatory cytokine release (TNFα and IL-1), and naive T cell (TH0) differentiation into pro-inflammatory type 1 (TH1) and anti-inflammatory type 2 (TH2). These processes can lead to cell death, edema, and secondary damage; 2. Maintenance of blood-brain barrier (BBB) integrity, including modulation of the expression of channels and transporters such as P-glycoprotein (Pgp) and aquaporin 4 (AQP4) and antioxidant protection for both capillary endothelium and astrocytes. Failure of BBB function is a key component in the development of edema; 3. Glutamate excitotoxicity, mediated primarily by NMDA channels, can be toxic to the cell due to Na+ influx and severe depolarization. These effects can be counteracted by Cl- influx through GABAA channels, leading to repolarization; 4. The balance of cellular pro- and anti-death mechanisms, including release of pro-apoptotic mitochondrial (Bax, BAD, cytochrome c) and anti-apoptotic (Bcl-2) proteins, caspase-3 activation, maintenance of ionic and energy balance, as well as reduction of Ca2+ influx, which is the final common pathway of most mechanisms of cell death including glutamate toxicity. Since the activation of cellular reproductive machinery in terminally differentiated neurons can also lead to apoptosis, arrest of the cell cycle can also be protective; 5. Upregulation of trophic factors, especially NGF and BDNF, which contribute not only to the maintenance of neurons and astrocytes, but also oligodendrocytes and myelination; 6. Antioxidant defenses, which reduce the damage of immune and endogenously released reactive oxygen species (ROS) to cellular components and membranes. L-VSCC: L-type voltage-sensitive Ca2+ channel; Na+,K+-ATPase: Na+/K+ active transport pump.
